Variant: OPLAH deficiency
KEGG variant 26873v1, Homo sapiens
Type: Loss of function
Gene: OPLAH  5-oxoprolinase

Variations:
- mutations; OmimVar: 614243

Networks:
- Glutathione biosynthesis (nt06026)

Diseases:
- 5-Oxoprolinase deficiency (H02313)

References:
- Almaghlouth IA et al. 5-Oxoprolinase deficiency: report of the first human OPLAH mutation. Clin Genet 82:193-6 (2012) PMID:21651516
